Type: protein
Organism: Homo sapiens

Curated causal relations that act on it:
- [this protein] ([this protein]) up-regulates [this protein].
  Evidence (PMID 16386358; Homo sapiens): Experimental data indeed supports the existence of a positive circuit involvingGATA-3 that excludes IL-4 and STAT-6, specifically in mouse cells
- SMO (Protein smoothened) up-regulates the activity of [this protein].
  Evidence (PMID 17139329): That GATA is a downstream effector of the hedgehog pathway.
- STAT6 (Signal transducer and activator of transcription 6) up-regulates [this protein].
  Evidence (PMID 12947222; Homo sapiens): GATA-3 plays a central role in regulating Th1 and Th2 cell differentiation. Upon interleukin (IL)-4 binding to its receptor, GATA-3 is induced through the action of Stat6
- ASH2L (Set1/Ash2 histone methyltransferase complex subunit ASH2) up-regulates [this protein] by binding.
  Evidence (PMID 25258321; Homo sapiens, breast cancer cell): We identifiedgata3as the binding protein of ash2l. Ash2l was shown to potentiate the transcriptional activity ofgata3.
- PKA (protein family: PRKACA, PRKACG, PRKACB) up-regulates the activity of [this protein] by phosphorylation at Ser308 (IKPKRRLsAARRAGT).
  Evidence (PMID 16109788; Homo sapiens, MCF-7 cell): PKA-mediated phosphorylation increases the interaction between [this protein] and LRH-1 and the requirement for PKA in aromatase PII promoter stimulation involves at least three specific amino acid residues: [this protein] Ser308, GATA4 Ser261, and LRH-1 Ser469.
- ARID5B (AT-rich interactive domain-containing protein 5B) increases the expression of [this protein] by transcriptional regulation (indirect).
  Evidence (PMID 29326336; Homo sapiens): We also observed that ARID5B regulates the expression of four major components of the TAL1 complex (namely, TAL1,[this protein], RUNX1, and MYB) in Jurkat cells. Knockdown of ARID5B resulted in reductions of the H3K27ac signals at those enhancer loci (Supplemental Fig. S6E–H) and down-regulation of all four factors at the mRNA (Fig. 6E) and protein levels (Fig. 6F).
- SMAD1 (SMAD family member 1) up-regulates the quantity of [this protein] by transcriptional regulation.
  Evidence (PMID 22219353; Mus musculus): Chromatin immunoprecipitation (ChIP) revealed a subset of the BIG (BMP4 induced genes) signature, including Satb2, Smad6, Hand1, Gadd45γ and [this protein], that was bound by Smad1/5 in the developing mandible, revealing direct Smad-mediated regulation
- SMAD5 (SMAD family member 5) up-regulates the quantity of [this protein] by transcriptional regulation.
  Evidence (PMID 22219353; Mus musculus): Chromatin immunoprecipitation (ChIP) revealed a subset of the BIG (BMP4 induced genes) signature, including Satb2, Smad6, Hand1, Gadd45γ and [this protein], that was bound by Smad1/5 in the developing mandible, revealing direct Smad-mediated regulation
- TBX21 (T-box transcription factor TBX21) down-regulates [this protein] (indirect).
  Evidence (PMID 16386358; Homo sapiens): Conversely, T-bet is capable of inhibiting GATA-3 (Szabo et al., 2000). The mutual inhibition between GATA-3 and T-bet ensures that Th1 and Th2 cells express one or the other molecule (T-bet in Th1, and GATA-3 in Th2), but not both
- CDK2 (Cyclin-dependent kinase 2) destabilizes [this protein] by phosphorylation at Thr156 (HLFTFPPtPPKDVSP).
  Evidence (PMID 24820417; Homo sapiens, HeLa cell): Phosphorylation of [this protein] Thr-156 was detected in mouse thymocytes, and cyclin-dependent kinase 2 (CDK2) was identified as a respondent for phosphorylation at Thr-156.
- ZNF503 (Zinc finger protein 503) represses the expression of [this protein] by transcriptional regulation (indirect).
  Evidence (PMID 28258171; Homo sapiens): Intriguingly, ZPO2/ZNF503 levels were higher in breast cancer samples with WT [this protein] than in those with mutated [this protein] (Fig. 1B). We found that Zpo2 down-regulated [this protein] levels, whereas shRNA-mediated Zpo2 knockdown enhanced [this protein] expression
- FBXW7 (F-box/WD repeat-containing protein 7) destabilizes [this protein] by ubiquitination.
  Evidence (PMID 24820417; Homo sapiens, HeLa cell): Fbw7 promotes degradation of [this protein] in a Thr-156-dependent manner.

Regulated entity: GATA3
Identifier: P23771
Protein name: Trans-acting T-cell-specific transcription factor GATA-3